MOCO_RNA_motif regulon
Shewanella woodyi ATCC 51908, RegPrecise 3

Biological process: Molybdopterin biosynthesis; Molybdenum homeostasis
Effector: Molybdenum
Regulator family: RF01055
Regulog: MOCO_RNA_motif - Shewanellaceae
Regulator type: RNA regulatory element
Size: 8 genes in 1 operons
Method: comparative genomics reconstruction; positions are relative to the first gene's start codon

Regulated operons:
Operon moaA-moaB-moaC-moaD-moaE-modA-modB-modC
  Element: CTCACTGACGGTTCT... at -123 (score 96.9)
  moaA (Swoo_4793): Molybdenum cofactor biosynthesis protein MoaA
  moaB (Swoo_4792): Molybdenum cofactor biosynthesis protein MoaB
  moaC (Swoo_4791): Molybdenum cofactor biosynthesis protein MoaC
  moaD (Swoo_4790): Molybdenum cofactor biosynthesis protein MoaD
  moaE (Swoo_4789): Molybdenum cofactor biosynthesis protein MoaE
  modA (Swoo_4788): Molybdenum ABC transporter, periplasmic molybdenum-binding protein ModA (TC 3.A.1.8.1)
  modB (Swoo_4787): Molybdenum ABC transporter, permease protein (TC 3.A.1.8.1)
  modC (Swoo_4786): Molybdenum ABC transporter, ATP-binding protein (TC 3.A.1.8.1)
